Pathway figure: Schematic presentation of the three L-arginine-degrading pathways in Synechocystis sp
Paper: Bioinformatic evaluation of L-arginine catabolic pathways in 24 cyanobacteria and transcriptional analysis of genes encoding enzymes of L-arginine catabolism in the cyanobacterium Synechocystis sp. PCC 6803. Sarah Schriek, et al. BMC Genomics. 2007;8:437-437. PMC2242806, Figure 6
Candidate Homo sapiens genes, from OCR of the figure and alias matching: WDTC1

Caption: Schematic presentation of the three L-arginine-degrading pathways in Synechocystis sp. PCC 6803 with the corresponding enzymes, intermediates, cofactors, and final products. A). L-arginine decarboxylase pathway most likely only provides polyamines and ammonia. B) L-arginine deiminase pathway degrades L-arginine via L-citrulline to L-ornithine and carbamoyl phosphate. L-ornithine is further metabolized via glutamate semialdehyde to L-glutamate. Glutamate semialdehyde can also be converted to L-proline via Δ1pyrroline-5-carboxylate. Carbamoyl phosphate is further metabolized to ammonium and carbon dioxide. This enzymatic reaction is catalyzed by the enzyme carbamate kinase and is coupled to ATP synthesis. C) The L-arginine oxidase/dehydrogenase pathway converts L-arginine to succinate via 2-ketoarginine, 4-guanidinobutyrate, 4-aminobutyrate, and succinate semialdehyde.
